Dextran Sulfate (part 15 of 16)
Mus musculus, Comparative Toxicogenomics Database, MeSH D016264

- Sulfasalazine inhibits the reaction [[Dextran Sulfate results in increased positive regulation of protein serine/threonine kinase activity] which results in increased IkappaB kinase activity], in Colon (PMID 32272095)
- Dextran Sulfate affects indole metabolic process, in Colon (PMID 37385329)
- Dextran Sulfate affects indole metabolic process, in Feces (PMID 37385329)
- Dextran Sulfate affects indole metabolic process, in Plasma (PMID 37385329)
- [Dextran Sulfate affects indole metabolic process] which results in decreased abundance of 3-(indol-3-yl)propionic acid, in Colon (PMID 37385329)
- [Dextran Sulfate affects indole metabolic process] which results in decreased abundance of 3-(indol-3-yl)propionic acid, in Feces (PMID 37385329)
- [Dextran Sulfate affects indole metabolic process] which results in decreased abundance of 3-(indol-3-yl)propionic acid, in Plasma (PMID 37385329)
- [Dextran Sulfate affects indole metabolic process] which results in decreased abundance of indole-3-lactic acid, in Plasma (PMID 37385329)
- [Dextran Sulfate affects indole metabolic process] which results in decreased abundance of indoleacetic acid, in Plasma (PMID 37385329)
- [Dextran Sulfate affects indole metabolic process] which results in decreased abundance of indoleacrylic acid, in Plasma (PMID 37385329)
- [Dextran Sulfate affects indole metabolic process] which results in decreased abundance of Tryptophan, in Plasma (PMID 37385329)
- triclocarban affects the reaction [[Dextran Sulfate affects indole metabolic process] which results in decreased abundance of 3-(indol-3-yl)propionic acid], in Colon (PMID 37385329)
- 3-methyladenine inhibits the reaction [HU 308 inhibits the reaction [Dextran Sulfate results in increased inflammatory response]], in Colon (PMID 27611972)
- 6-formylindolo(3,2-b)carbazole inhibits the reaction [Dextran Sulfate results in increased inflammatory response], in Colon (PMID 29680209)
- ABCB1A protein affects the reaction [[Dextran Sulfate co-treated with 2-amino-1-methyl-6-phenylimidazo(4,5-b)pyridine] results in increased inflammatory response], in Colon (PMID 30701287)
- ABCB1B protein affects the reaction [[Dextran Sulfate co-treated with 2-amino-1-methyl-6-phenylimidazo(4,5-b)pyridine] results in increased inflammatory response], in Colon (PMID 30701287)
- ABCC2 protein affects the reaction [[Dextran Sulfate co-treated with 2-amino-1-methyl-6-phenylimidazo(4,5-b)pyridine] results in increased inflammatory response], in Colon (PMID 30701287)
- ABCC3 protein affects the reaction [[Dextran Sulfate co-treated with 2-amino-1-methyl-6-phenylimidazo(4,5-b)pyridine] results in increased inflammatory response], in Colon (PMID 30701287)
- ABCG2 protein affects the reaction [[Dextran Sulfate co-treated with 2-amino-1-methyl-6-phenylimidazo(4,5-b)pyridine] results in increased inflammatory response], in Colon (PMID 30701287)
- asperuloside inhibits the reaction [Dextran Sulfate results in increased inflammatory response], in Colon (PMID 33974900)
- [Azoxymethane co-treated with Dextran Sulfate] results in increased inflammatory response, in Colon (PMID 32942172)
- Chlorpyrifos promotes the reaction [Dextran Sulfate results in increased inflammatory response], in Colon (PMID 31807802)
- Cholecalciferol inhibits the reaction [Dextran Sulfate results in increased inflammatory response], in Colon (PMID 33974900)
- CNR2 protein affects the reaction [Dextran Sulfate results in increased inflammatory response], in Colon (PMID 27611972)
- [Dextran Sulfate co-treated with 2-amino-1-methyl-6-phenylimidazo(4,5-b)pyridine] results in increased inflammatory response, in Colon (PMID 30701287)
- Dextran Sulfate results in increased inflammatory response, in Colon (PMID 27611972, 29217385, 29680209)
- Dronabinol inhibits the reaction [[Azoxymethane co-treated with Dextran Sulfate] results in increased inflammatory response], in Colon (PMID 32942172)
- HU 308 inhibits the reaction [Dextran Sulfate results in increased inflammatory response], in Colon (PMID 27611972)
- ligustilide inhibits the reaction [Dextran Sulfate results in increased inflammatory response], in Colon (PMID 33130971)
- Dextran Sulfate results in decreased intestinal epithelial structure maintenance, in Colon, Intestinal Mucosa (PMID 32272095)
- Erianin inhibits the reaction [Dextran Sulfate results in decreased intestinal epithelial structure maintenance], in Colon, Intestinal Mucosa (PMID 32272095)
- Sulfasalazine inhibits the reaction [Dextran Sulfate results in decreased intestinal epithelial structure maintenance], in Colon, Intestinal Mucosa (PMID 32272095)
- [Azoxymethane co-treated with Dextran Sulfate] affects iron ion homeostasis, in Colon (PMID 39551424)
- [[Azoxymethane co-treated with Dextran Sulfate] affects iron ion homeostasis] which results in increased abundance of Iron, in Colon (PMID 39551424)
- sinpeinine A promotes the reaction [[[Azoxymethane co-treated with Dextran Sulfate] affects iron ion homeostasis] which results in increased abundance of Iron], in Colon (PMID 39551424)
- Cadmium promotes the reaction [[Dextran Sulfate affects lactate metabolic process] which results in increased abundance of Lactic Acid], in Serum (PMID 32711312)
- Dextran Sulfate affects lactate metabolic process, in Colon (PMID 37385329)
- Dextran Sulfate affects lactate metabolic process, in Serum (PMID 32711312)
- [Dextran Sulfate affects lactate metabolic process] which results in decreased abundance of Lactic Acid, in Colon (PMID 37385329)
- [Dextran Sulfate affects lactate metabolic process] which results in increased abundance of Lactic Acid, in Serum (PMID 32711312)
- Dextran Sulfate affects leucine metabolic process, in Testis (PMID 35093514)
- [Dextran Sulfate affects leucine metabolic process] which results in increased abundance of acetylleucine, in Testis (PMID 35093514)
- CNR2 gene mutant form promotes the reaction [Dextran Sulfate results in increased leukocyte chemotaxis involved in inflammatory response], in Colon, Intestinal Secretions (PMID 30102254)
- CNR2 gene mutant form promotes the reaction [[Dextran Sulfate results in increased leukocyte chemotaxis involved in inflammatory response] which results in increased positive regulation of neutrophil chemotaxis], in Colon, Intestinal Secretions (PMID 30102254)
- Dextran Sulfate results in increased leukocyte chemotaxis involved in inflammatory response, in Colon, Intestinal Mucosa (PMID 32272095)
- Dextran Sulfate results in increased leukocyte chemotaxis involved in inflammatory response, in Colon, Intestinal Secretions (PMID 30102254)
- [Dextran Sulfate results in increased leukocyte chemotaxis involved in inflammatory response] which results in increased positive regulation of neutrophil chemotaxis, in Colon, Intestinal Secretions (PMID 30102254)
- Erianin inhibits the reaction [Dextran Sulfate results in increased leukocyte chemotaxis involved in inflammatory response], in Colon, Intestinal Mucosa (PMID 32272095)
- [Probenecid binds to Dextrans] inhibits the reaction [Dextran Sulfate results in increased leukocyte chemotaxis involved in inflammatory response], in Colon, Intestinal Secretions (PMID 30102254)
- [Probenecid binds to Dextrans] inhibits the reaction [[Dextran Sulfate results in increased leukocyte chemotaxis involved in inflammatory response] which results in increased positive regulation of neutrophil chemotaxis], in Colon, Intestinal Secretions (PMID 30102254)
- Sulfasalazine inhibits the reaction [Dextran Sulfate results in increased leukocyte chemotaxis involved in inflammatory response], in Colon, Intestinal Mucosa (PMID 32272095)
- Dextran Sulfate affects leukocyte homeostasis, in Spleen, Th17 Cells (PMID 35894244)
- [isomaltulose co-treated with Dextran Sulfate] affects leukocyte homeostasis, in Spleen, T-Lymphocytes, Regulatory (PMID 35894244)
- isomaltulose inhibits the reaction [Dextran Sulfate affects leukocyte homeostasis], in Spleen, Th17 Cells (PMID 35894244)
- [Azoxymethane co-treated with Dextran Sulfate] results in increased leukocyte migration involved in inflammatory response, in Colon (PMID 34273909, 39551424)
- Benzo(a)pyrene inhibits the reaction [Dextran Sulfate results in increased leukocyte migration involved in inflammatory response], in Colon, Mucous Membrane (PMID 34998820)
- Cadmium promotes the reaction [Dextran Sulfate results in increased leukocyte migration involved in inflammatory response], in Colon (PMID 32711312)
- Dextran Sulfate results in increased leukocyte migration involved in inflammatory response, in Colon, Mucous Membrane (PMID 29217385, 34998820)
- Dextran Sulfate results in increased leukocyte migration involved in inflammatory response, in Colon (PMID 30142311, 32711312, 34964214)
- Dextran Sulfate results in increased leukocyte migration involved in inflammatory response, in Lung (PMID 27995407)
- Dextran Sulfate results in increased leukocyte migration involved in inflammatory response, in Intestinal Mucosa (PMID 38164749)
- [Dietary Fats co-treated with Dextran Sulfate] results in increased leukocyte migration involved in inflammatory response, in Ileum (PMID 35439472)
- [Dietary Fats co-treated with Dextran Sulfate] results in increased leukocyte migration involved in inflammatory response, in Colon (PMID 35439472)
- evodiamine inhibits the reaction [Dextran Sulfate results in increased leukocyte migration involved in inflammatory response], in Colon (PMID 35362542)
- flavokawain B inhibits the reaction [Dextran Sulfate results in increased leukocyte migration involved in inflammatory response], in Colon (PMID 38583725)
- hydroxysafflor yellow A inhibits the reaction [Dextran Sulfate results in increased leukocyte migration involved in inflammatory response], in Colon (PMID 37001609)
- IRF4 protein promotes the reaction [Dextran Sulfate results in increased leukocyte migration involved in inflammatory response], in Intestinal Mucosa (PMID 38164749)
- isomaltulose inhibits the reaction [Dextran Sulfate results in increased leukocyte migration involved in inflammatory response], in Colon (PMID 35894244)
- obeticholic acid inhibits the reaction [[Dietary Fats co-treated with Dextran Sulfate] results in increased leukocyte migration involved in inflammatory response], in Ileum (PMID 35439472)
- obeticholic acid inhibits the reaction [[Dietary Fats co-treated with Dextran Sulfate] results in increased leukocyte migration involved in inflammatory response], in Colon (PMID 35439472)
- sinpeinine A inhibits the reaction [[Azoxymethane co-treated with Dextran Sulfate] results in increased leukocyte migration involved in inflammatory response], in Colon (PMID 39551424)
- [Streptozocin co-treated with Dextran Sulfate] results in increased leukocyte migration involved in inflammatory response, in Colon (PMID 34964214)
- Sulfasalazine inhibits the reaction [Dextran Sulfate results in increased leukocyte migration involved in inflammatory response], in Colon (PMID 35362542)
- tussilagone inhibits the reaction [Dextran Sulfate results in increased leukocyte migration involved in inflammatory response], in Colon (PMID 30142311)
- asperuloside inhibits the reaction [[Dextran Sulfate affects lipid catabolic process] which results in increased abundance of Malondialdehyde], in Colon (PMID 33974900)
- [Chlorpyrifos co-treated with Dextran Sulfate] results in increased lipid catabolic process, in Colon (PMID 31226429)
- Cholecalciferol inhibits the reaction [[Dextran Sulfate affects lipid catabolic process] which results in increased abundance of Malondialdehyde], in Colon (PMID 33974900)
- Dextran Sulfate affects lipid catabolic process, in Colon (PMID 33974900)
- Dextran Sulfate affects lipid catabolic process, in Testis (PMID 28421826)
- [Dextran Sulfate affects lipid catabolic process] which results in increased abundance of Malondialdehyde, in Colon (PMID 33974900)
- [Dextran Sulfate affects lipid catabolic process] which results in increased abundance of Malondialdehyde, in Testis (PMID 28421826)
- Dextran Sulfate results in increased lipid catabolic process, in Colon (PMID 27125760)
- Dextran Sulfate results in increased lipid catabolic process, in Plasma (PMID 26631293)
- gingerol inhibits the reaction [[Dextran Sulfate affects lipid catabolic process] which results in increased abundance of Malondialdehyde], in Testis (PMID 28421826)
- mangiferin inhibits the reaction [Dextran Sulfate results in increased lipid catabolic process], in Colon (PMID 27125760)
- Plant Extracts inhibits the reaction [Dextran Sulfate results in increased lipid catabolic process], in Plasma (PMID 26631293)
- Sulfasalazine inhibits the reaction [[Dextran Sulfate affects lipid catabolic process] which results in increased abundance of Malondialdehyde], in Testis (PMID 28421826)
- [Dietary Fats co-treated with Dextran Sulfate] results in increased lipid droplet formation, in Hepatocytes (PMID 35439472)
- obeticholic acid inhibits the reaction [[Dietary Fats co-treated with Dextran Sulfate] results in increased lipid droplet formation], in Hepatocytes (PMID 35439472)
- biochanin A inhibits the reaction [[Dextran Sulfate results in increased lipid oxidation] which results in increased abundance of Malondialdehyde], in Colon (PMID 38764152)
- Dextran Sulfate results in increased lipid oxidation, in Colon (PMID 26190278, 38764152)
- Dextran Sulfate results in increased lipid oxidation, in Intestine, Large (PMID 11766996)
- [Dextran Sulfate results in increased lipid oxidation] which results in increased abundance of Malondialdehyde, in Intestine, Large (PMID 11766996)
- [Dextran Sulfate results in increased lipid oxidation] which results in increased abundance of Malondialdehyde, in Colon (PMID 38764152)
- [Dextran Sulfate results in increased lipid oxidation] which results in increased abundance of Thiobarbituric Acid Reactive Substances, in Colon (PMID 26190278)
- geraniol inhibits the reaction [Dextran Sulfate results in increased lipid oxidation], in Colon (PMID 26190278)
- geraniol inhibits the reaction [[Dextran Sulfate results in increased lipid oxidation] which results in increased abundance of Thiobarbituric Acid Reactive Substances], in Colon (PMID 26190278)
- N-(oxo-5,6-dihydrophenanthridin-2-yl)-N,N-dimethylacetamide hydrochloride inhibits the reaction [Dextran Sulfate results in increased lipid oxidation], in Intestine, Large (PMID 11766996)
- N-(oxo-5,6-dihydrophenanthridin-2-yl)-N,N-dimethylacetamide hydrochloride inhibits the reaction [[Dextran Sulfate results in increased lipid oxidation] which results in increased abundance of Malondialdehyde], in Intestine, Large (PMID 11766996)
- Sulfasalazine inhibits the reaction [[Dextran Sulfate results in increased lipid oxidation] which results in increased abundance of Malondialdehyde], in Colon (PMID 38764152)
- Dextran Sulfate affects lipopolysaccharide biosynthetic process, in Plasma (PMID 34964214)
- [Dextran Sulfate affects lipopolysaccharide biosynthetic process] which results in increased abundance of Lipopolysaccharides, in Plasma (PMID 34964214)
- [Streptozocin co-treated with Dextran Sulfate] affects lipopolysaccharide biosynthetic process, in Plasma (PMID 34964214)
- [[Streptozocin co-treated with Dextran Sulfate] affects lipopolysaccharide biosynthetic process] which results in increased abundance of Lipopolysaccharides, in Plasma (PMID 34964214)
- Cholecalciferol inhibits the reaction [[Dextran Sulfate affects lipopolysaccharide metabolic process] which results in increased abundance of Lipopolysaccharides], in Serum (PMID 38588969)
- Cholecalciferol inhibits the reaction [[Dextran Sulfate affects lipopolysaccharide metabolic process] which results in increased abundance of Lipopolysaccharides], in Liver (PMID 38588969)
- Dextran Sulfate affects lipopolysaccharide metabolic process, in Plasma (PMID 27995407)
- [Dextran Sulfate affects lipopolysaccharide metabolic process] which results in increased abundance of Lipopolysaccharides, in Plasma (PMID 27995407)
- [Dextran Sulfate affects lipopolysaccharide metabolic process] which results in increased abundance of Lipopolysaccharides, in Serum (PMID 38588969)
- [Dextran Sulfate affects lipopolysaccharide metabolic process] which results in increased abundance of Lipopolysaccharides, in Liver (PMID 38588969)
- HU 211 inhibits the reaction [[Dextran Sulfate affects lipopolysaccharide metabolic process] which results in increased abundance of Lipopolysaccharides], in Plasma (PMID 27995407)
- Dextran Sulfate affects lymphocyte homeostasis, in Blood (PMID 31226429)
- [triclocarban co-treated with Dextran Sulfate] results in increased lymphocyte migration, in Colon (PMID 37385329)
- [Azoxymethane co-treated with Dextran Sulfate] affects macrophage activation, in Macrophages (PMID 25026504)
- BCL6 protein inhibits the reaction [Dextran Sulfate results in increased macrophage activation], in Colon (PMID 38164749)
- Dextran Sulfate results in increased macrophage activation, in Colon (PMID 38164749)
- IRF4 protein inhibits the reaction [BCL6 protein inhibits the reaction [Dextran Sulfate results in increased macrophage activation]], in Colon (PMID 38164749)
- IRF4 protein promotes the reaction [Dextran Sulfate results in increased macrophage activation], in Colon (PMID 38164749)
- isoliquiritigenin inhibits the reaction [[Azoxymethane co-treated with Dextran Sulfate] affects macrophage activation], in Macrophages (PMID 25026504)
- Dextran Sulfate results in increased macrophage migration, in Colon (PMID 38583725)
- flavokawain B inhibits the reaction [Dextran Sulfate results in increased macrophage migration], in Colon (PMID 38583725)
- 2-(1'H-indole-3'-carbonyl)thiazole-4-carboxylic acid methyl ester inhibits the reaction [Dextran Sulfate results in increased macrophage proliferation], in Intestines, Lymph Nodes (PMID 29672155)
- 2-(1'H-indole-3'-carbonyl)thiazole-4-carboxylic acid methyl ester inhibits the reaction [Dextran Sulfate results in increased macrophage proliferation], in Colon, Mucous Membrane (PMID 29672155)
- 2-(1'H-indole-3'-carbonyl)thiazole-4-carboxylic acid methyl ester inhibits the reaction [Dextran Sulfate results in increased macrophage proliferation], in Spleen (PMID 29672155)
- Dextran Sulfate results in increased macrophage proliferation, in Intestines, Lymph Nodes (PMID 29672155)
- Dextran Sulfate results in increased macrophage proliferation, in Colon, Mucous Membrane (PMID 29672155)
- Dextran Sulfate results in increased macrophage proliferation, in Spleen (PMID 29672155)
- [[Azoxymethane co-treated with Dextran Sulfate] affects metabolic process] which results in decreased abundance of Gentian Violet, in Serum (PMID 32537472)
- [[Azoxymethane co-treated with Dextran Sulfate] affects metabolic process] which results in decreased abundance of Indican, in Serum (PMID 32537472)
- [[Azoxymethane co-treated with Dextran Sulfate] affects metabolic process] which results in decreased abundance of indoxyl, in Serum (PMID 32537472)
- [[Azoxymethane co-treated with Dextran Sulfate] affects metabolic process] which results in decreased abundance of N-acetylserotonin, in Serum (PMID 32537472)
- [[Azoxymethane co-treated with Dextran Sulfate] affects metabolic process] which results in increased abundance of 2-hydroxybutyric acid, in Serum (PMID 32537472)
- [[Azoxymethane co-treated with Dextran Sulfate] affects metabolic process] which results in increased abundance of alpha-ketobutyric acid, in Serum (PMID 32537472)
- Quercetin inhibits the reaction [[[Azoxymethane co-treated with Dextran Sulfate] affects metabolic process] which results in decreased abundance of Gentian Violet], in Serum (PMID 32537472)
- Quercetin inhibits the reaction [[[Azoxymethane co-treated with Dextran Sulfate] affects metabolic process] which results in decreased abundance of Indican], in Serum (PMID 32537472)
- Quercetin inhibits the reaction [[[Azoxymethane co-treated with Dextran Sulfate] affects metabolic process] which results in decreased abundance of indoxyl], in Serum (PMID 32537472)
- Quercetin inhibits the reaction [[[Azoxymethane co-treated with Dextran Sulfate] affects metabolic process] which results in decreased abundance of N-acetylserotonin], in Serum (PMID 32537472)
- Quercetin inhibits the reaction [[[Azoxymethane co-treated with Dextran Sulfate] affects metabolic process] which results in increased abundance of 2-hydroxybutyric acid], in Serum (PMID 32537472)
- Quercetin inhibits the reaction [[[Azoxymethane co-treated with Dextran Sulfate] affects metabolic process] which results in increased abundance of alpha-ketobutyric acid], in Serum (PMID 32537472)
- [Chlorpyrifos co-treated with Dextran Sulfate] affects monocyte homeostasis, in Blood (PMID 31226429)
- Dextran Sulfate affects monocyte homeostasis, in Blood (PMID 31226429)
- biochanin A inhibits the reaction [Dextran Sulfate results in increased necrotic cell death], in Colon (PMID 38764152)
- Dextran Sulfate results in increased necrotic cell death, in Intestinal Mucosa (PMID 38164749)
- Dextran Sulfate results in increased necrotic cell death, in Colon, Mucous Membrane, Epithelial Cells (PMID 35894244)
- Dextran Sulfate results in increased necrotic cell death, in Colon (PMID 38764152)
- IRF4 protein promotes the reaction [Dextran Sulfate results in increased necrotic cell death], in Intestinal Mucosa (PMID 38164749)
- isomaltulose inhibits the reaction [Dextran Sulfate results in increased necrotic cell death], in Colon, Mucous Membrane, Epithelial Cells (PMID 35894244)
- Sulfasalazine inhibits the reaction [Dextran Sulfate results in increased necrotic cell death], in Colon (PMID 38764152)
- 3-methyladenine inhibits the reaction [Nicotine inhibits the reaction [Dextran Sulfate results in increased negative regulation of cell population proliferation]], in Colon (PMID 31926917)
- Dextran Sulfate results in increased negative regulation of cell population proliferation, in Colon (PMID 31926917)
- Nicotine inhibits the reaction [Dextran Sulfate results in increased negative regulation of cell population proliferation], in Colon (PMID 31926917)
- 3-methyladenine inhibits the reaction [Nicotine inhibits the reaction [Dextran Sulfate results in increased negative regulation of multicellular organism growth]], in Body Regions (PMID 31926917)
- Dextran Sulfate results in increased negative regulation of multicellular organism growth, in Body Regions (PMID 31926917, 32272095)
- Erianin inhibits the reaction [Dextran Sulfate results in increased negative regulation of multicellular organism growth], in Body Regions (PMID 32272095)
- Nicotine inhibits the reaction [Dextran Sulfate results in increased negative regulation of multicellular organism growth], in Body Regions (PMID 31926917)
- Sulfasalazine inhibits the reaction [Dextran Sulfate results in increased negative regulation of multicellular organism growth], in Body Regions (PMID 32272095)
- 3-methyladenine inhibits the reaction [Nicotine inhibits the reaction [Dextran Sulfate results in increased negative regulation of organ growth]], in Colon (PMID 31926917)
- Dextran Sulfate results in increased negative regulation of organ growth, in Colon (PMID 31926917, 32272095)
- Erianin inhibits the reaction [Dextran Sulfate results in increased negative regulation of organ growth], in Colon (PMID 32272095)
- Nicotine inhibits the reaction [Dextran Sulfate results in increased negative regulation of organ growth], in Colon (PMID 31926917)
- Sulfasalazine inhibits the reaction [Dextran Sulfate results in increased negative regulation of organ growth], in Colon (PMID 32272095)
- Dextran Sulfate results in increased negative regulation of superoxide dismutase activity, in Colon (PMID 26190278, 32272095)
- Dextran Sulfate results in increased negative regulation of superoxide dismutase activity, in Serum (PMID 32272095)
- Erianin inhibits the reaction [Dextran Sulfate results in increased negative regulation of superoxide dismutase activity], in Colon (PMID 32272095)
- Erianin inhibits the reaction [Dextran Sulfate results in increased negative regulation of superoxide dismutase activity], in Serum (PMID 32272095)
- geraniol inhibits the reaction [Dextran Sulfate results in increased negative regulation of superoxide dismutase activity], in Colon (PMID 26190278)
- Sulfasalazine inhibits the reaction [Dextran Sulfate results in increased negative regulation of superoxide dismutase activity], in Colon (PMID 32272095)
- Sulfasalazine inhibits the reaction [Dextran Sulfate results in increased negative regulation of superoxide dismutase activity], in Serum (PMID 32272095)
- Chlorpyrifos promotes the reaction [Dextran Sulfate affects neutrophil homeostasis], in Blood (PMID 31226429, 31807802)
- Dextran Sulfate affects neutrophil homeostasis, in Blood (PMID 31226429, 31807802)
- Dextran Sulfate results in increased nitric oxide biosynthetic process, in Plasma (PMID 26631293)
- Dextran Sulfate results in increased nitric oxide biosynthetic process, in Serum (PMID 31442584)
- Plant Extracts inhibits the reaction [Dextran Sulfate results in increased nitric oxide biosynthetic process], in Plasma (PMID 26631293)
- biochanin A inhibits the reaction [[Dextran Sulfate affects nitric oxide metabolic process] which results in increased abundance of Nitrites], in Colon (PMID 38764152)
- Dextran Sulfate affects nitric oxide metabolic process, in Testis (PMID 28421826)
- Dextran Sulfate affects nitric oxide metabolic process, in Colon (PMID 38764152)
- [Dextran Sulfate affects nitric oxide metabolic process] which results in increased abundance of Nitric Oxide, in Testis (PMID 28421826)
- [Dextran Sulfate affects nitric oxide metabolic process] which results in increased abundance of Nitrites, in Colon (PMID 38764152)
- Dextran Sulfate results in increased nitric oxide metabolic process, in Colon (PMID 26190278)
- [Dextran Sulfate results in increased nitric oxide metabolic process] which results in increased abundance of Nitrites, in Colon (PMID 26190278)
- geraniol inhibits the reaction [Dextran Sulfate results in increased nitric oxide metabolic process], in Colon (PMID 26190278)
- geraniol inhibits the reaction [[Dextran Sulfate results in increased nitric oxide metabolic process] which results in increased abundance of Nitrites], in Colon (PMID 26190278)
- gingerol inhibits the reaction [[Dextran Sulfate affects nitric oxide metabolic process] which results in increased abundance of Nitric Oxide], in Testis (PMID 28421826)
- Sulfasalazine inhibits the reaction [[Dextran Sulfate affects nitric oxide metabolic process] which results in increased abundance of Nitric Oxide], in Testis (PMID 28421826)
- Sulfasalazine inhibits the reaction [[Dextran Sulfate affects nitric oxide metabolic process] which results in increased abundance of Nitrites], in Colon (PMID 38764152)
- Dextran Sulfate affects organophosphate metabolic process, in Testis (PMID 35093514)
- [Dextran Sulfate affects organophosphate metabolic process] which results in decreased abundance of propaphos, in Testis (PMID 35093514)
- 7-hydroxyl-1-methylindole-3-acetonitrile inhibits the reaction [Dextran Sulfate results in increased peroxidase activity], in Colon (PMID 36543318)
- Curcumin analog inhibits the reaction [Dextran Sulfate results in increased peroxidase activity], in Colon (PMID 36156276)
- [Dextran Sulfate results in increased activity of MPO protein] which results in increased peroxidase activity, in Colon (PMID 31737179)
- Dextran Sulfate results in increased peroxidase activity, in Colon (PMID 36156276, 36543318)
- Mesalamine inhibits the reaction [Dextran Sulfate results in increased peroxidase activity], in Colon (PMID 36543318)
- Qingdai compound inhibits the reaction [[Dextran Sulfate results in increased activity of MPO protein] which results in increased peroxidase activity], in Colon (PMID 31737179)
- [Azoxymethane co-treated with Dextran Sulfate] results in increased positive regulation of angiogenesis, in Colon (PMID 39547268)
- Mesalamine inhibits the reaction [[Azoxymethane co-treated with Dextran Sulfate] results in increased positive regulation of angiogenesis], in Colon (PMID 39547268)
- neohesperidin inhibits the reaction [[Azoxymethane co-treated with Dextran Sulfate] results in increased positive regulation of angiogenesis], in Colon (PMID 39547268)
- 3-methyladenine inhibits the reaction [Nicotine inhibits the reaction [Dextran Sulfate results in increased positive regulation of apoptotic process]], in Colon (PMID 31926917)
- Dextran Sulfate results in increased positive regulation of apoptotic process, in Colon (PMID 31926917)
- Nicotine inhibits the reaction [Dextran Sulfate results in increased positive regulation of apoptotic process], in Colon (PMID 31926917)
- Dextran Sulfate results in increased positive regulation of autophagosome assembly, in Colon, Intestinal Mucosa (PMID 31926917)
- Nicotine promotes the reaction [Dextran Sulfate results in increased positive regulation of autophagosome assembly], in Colon, Intestinal Mucosa (PMID 31926917)
